L-dopa degradation

Organism: Homo sapiens
Source: HumanCyc 17.1

Identifier: PWY-6334
Synonyms: dihydroxy-L-phenylalanine degradation
Pathway class: L-dopa-Degradation
Evidence: computational, experimental
References: PMID 14789, 28856

Summary:
General Background The major pathway of L-dopa metabolism involves its role as a precursor metabolite in the biosynthesis of the catecholamines dopamine, (R)-noradrenaline and (R)-adrenaline (see pathway catecholamine biosynthesis). The pathway shown here is a relatively minor catabolic pathway for L-dopa that has been demonstrated in rat liver. It involves methylation of L-dopa to 3-O-methyldopa and final conversion to 3-methoxy-4-hydroxyphenyllactate (vanillactate) which is excreted in urine [PMID 14789, 28856]. Early studies also described 3-O-methyldopa as a quantitatively minor precursor of L-dopa (not shown), although details of this O-demethylation reaction remain to be established and data suggested that it does not occur in liver ([PMID 14789] and in [PMID 716472]). L-dopa is used as a pro-drug for dopamine in the therapy of central nervous system disorders such as Parkinson's disease because dopamine cannot cross the blood-brain barrier. Because L-dopa is decarboxylated to dopamine in peripheral tissues by aromatic L-amino acid decarboxylase (dopa decarboxylase) and can also be methylated to 3-O-methyldopa by catechol-O-methyltransferase, combination therapies with L-dopa and inhibitors of these enzymes are used (reviewed in [PMID 19407449, 17894650, 19231266]). About This Pathway The degradation of L-dopa has been studied in rat liver homogenates [PMID 14789]] and in a rat liver mitochondrial fraction [PMID 28856]. Urinary metabolites have been analyzed after L-dopa administration to rats [PMID 716472]. The catabolism of L-dopa is initiated by catechol O-methyltransferase EC 2.1.1.6 which methylates L-dopa in a S-adenosyl-L-methionine-dependent reaction. The 3-O-methyldopa formed is transaminated to 3-methoxy-4-hydroxyphenylpyruvate (vanilpyruvate). The identity of the transaminase was suggested to be tyrosine aminotransferase EC 2.6.1.5 [PMID 14789], although this remains to be confirmed. Unlike L-dopa, 3-O-methyldopa is not easily decarboxylated, so the equilibrium is shifted to 3-methoxy-4-hydroxyphenylpyruvate formation [PMID 28856]. 3-methoxy-4-hydroxyphenylpyruvate undergoes NADH-dependent reduction to 3-methoxy-4-hydroxyphenyllactate (vanillactate) predominantly by aromatic α-keto acid reductase, and also by lactate dehydrogenase [PMID 28856]. It was also suggested that 3-methoxy-4-hydroxyphenylpyruvate may be oxidatively decarboxylated to homovanillate as evidenced by identification of a small amount of this compound by thin layer chromatography [PMID 14789]. Analysis of urinary excretion patterns of L-dopa metabolites also suggested this reaction [PMID 716472]. In humans, the urinary metabolite N-acetyl-vanilalanine was identified in a patient with aromatic L-amino acid decarboxylase deficiency. This metabolite was postulated to be derived from 3-O-methyldopa (vanilalanine) by acetylation [PMID 16288991] (not shown).

Reactions in order:
1. L-dopa + S-adenosyl-L-methionine => H+ + 3-O-methyldopa + S-adenosyl-L-homocysteine (EC 2.1.1.6; RXN-10870)
   enzyme: Catechol O-methyltransferase, encoded by COMT; located in membrane. Note: The enzyme catalyzes the O-methylation and inactivation, of catecholamine neurotransmitters and catechol hormones. It also decreases the biological half-lives of neuroactive drugs, like L-DOPA, alpha-methyl DOPA and isoproterenol. Two alleles are responsible for a three to four-fold difference in enzymatic activity. Low enzyme activity alleles are associated with genetic susceptibility to alcoholism [MIM:103780]. The enzyme has soluble and membrane-bound isoforms. The soluble isoform is produced by alternative transcription initiation at a second promoter [PMID 8055944]. The subunit composition of human membrane-bound catechol O-methyltransferase has not been reported. The relative abundance of these two isoforms differs in different tissues. The highest activities are found in liver and kidney. It is also expressed in brain, placenta, lymphocytes and erthrocytes. The enzyme occurrs in animals, plants and microorganisms. The molecular mass was determined by SDS-PAGE using recombinant enzyme from a Hep G2 cDNA clone transiently expressed in human embryonic kidney 293 cells [PMID 1847521]. Recombinant enzyme has also been expressed in insect Sf9 cells using a baculovirus vector [PMID 7703232].
2. H+ + 2-oxoglutarate + 3-O-methyldopa <=> 3-methoxy-4-hydroxyphenylpyruvate + L-glutamate (RXN-10871)
   no enzyme is linked to this step in the database
3. 3-methoxy-4-hydroxyphenylpyruvate + H+ + NADH <=> 3-methoxy-4-hydroxyphenyllactate + NAD+ (RXN-10872)
   no enzyme is linked to this step in the database
4. 3-methoxy-4-hydroxyphenylpyruvate => homovanillate (RXN-10877)
   no enzyme is linked to this step in the database
   follows step 2

Genes (2): COMT, TOMT
